Organism: Homo sapiens

Complexes listed under this subunit:
[this subunit] x2 [PDB; PDB:7o0c, PDB:7o4g, PDB:7o1b, PDB:7o5z, PDB:7o58]

Subunit: PMM2